ModelSEED biochemistry: compounds

2,3,4,5-Tetrahydrodipicolinate (cpd29199): formula C7H9NO4, charge 0, mass 171.152; synonyms L-2,3,4,5-tetrahydrodipicolinate; delta1-piperideine-2,6-dicarboxylate; tetrahydrodipicolinate
desulfoglucotropeolin (cpd29200): formula C14H19NO6S, charge 0, mass 329.367
DNA-5-Methyl-Cytosines (cpd29202): reaction: S-Adenosyl-L-methionine + DNA-Cytosines <=> S-Adenosyl-homocysteine + DNA-5-Methyl-Cytosines (rxn27504)
DNAs (cpd29203): 
DSBC-MONOMER (cpd29204): reaction: DSBCOX-MONOMER + DSBD-MONOMER <=> DSBC-MONOMER + DSBDOXI-MONOMER (rxn27838)
DSBCOX-MONOMER (cpd29205): reaction: DSBCOX-MONOMER + DSBD-MONOMER <=> DSBC-MONOMER + DSBDOXI-MONOMER (rxn27838)
DSBG-MONOMER (cpd29208): reaction: DSBD-MONOMER + DSBGOXI-MONOMER <=> DSBDOXI-MONOMER + DSBG-MONOMER (rxn27837)
DSBGOXI-MONOMER (cpd29209): reaction: DSBD-MONOMER + DSBGOXI-MONOMER <=> DSBDOXI-MONOMER + DSBG-MONOMER (rxn27837)
Diphospho-myo-inositol-polyphosphates (cpd29210): 
Dodecanoyl-ACP (cpd29211): synonyms dodecanoyl-[acyl-carrier protein]; dodecanoyl-acyl-carrier-protein
EG10230-MONOMER (cpd29216): reaction: Guanosine 3',5'-bis(diphosphate) + EG10230-MONOMER <=> CPLX0-8070 (rxn28783)
EG10443-MONOMER (cpd29217): reaction: ATP + EG10443-MONOMER <=> ADP + HIPA-P (rxn28672)
EG10490-MONOMER (cpd29218): 
EG10873-MONOMER (cpd29221): reaction: Acetyl-CoA + EG10873-MONOMER <=> CoA + MONOMER0-2811 (rxn28675)
EG10942-MONOMER (cpd29222): 
EG11088-MONOMER (cpd29223): reaction: Pyruvate + EG11088-MONOMER <=> MONOMER-59 (rxn28638)
EG11140-MONOMER (cpd29224): reaction: EG11140-MONOMER + PHOSPHO-BARA-HIS <=> BARA-MONOMER + MONOMER0-1 (rxn28652)
EG11146-MONOMER (cpd29225): reaction: Xanthosine + EG11146-MONOMER <=> CPLX0-7681 (rxn28709)
EG11149-MONOMER (cpd29226): reaction: Glycine + EG11149-MONOMER <=> MONOMER0-941 (rxn28563)
EG11212-MONOMER (cpd29227): reaction: NO + EG11212-MONOMER <=> CPLX0-7751 (rxn28729)
EG11285-MONOMER (cpd29228): reaction: EG11285-MONOMER + MONOMER0-4141 <=> G7345-MONOMER + MONOMER0-4147 (rxn28740)
EG11320-MONOMER (cpd29229): reaction: Zn2+ + EG11320-MONOMER <=> CPLX0-8061 (rxn28756)
EG11519-MONOMER (cpd29231): reaction: Ni2+ + EG11519-MONOMER <=> MONOMER0-1781 (rxn28647)
EG11597-MONOMER (cpd29232): reaction: Precursor Z + MONOMER0-4125 <=> Molybdopterin + EG11597-MONOMER (rxn28627)
EG11962-MONOMER (cpd29233): reaction: L-Lactate + EG11962-MONOMER <=> CPLX0-7689 (rxn28711)
EG11969-MONOMER (cpd29234): reaction: Zn2+ + EG11969-MONOMER <=> CPLX0-7677 (rxn28707)
EG12099-MONOMER (cpd29235): MetaCyc EG12099-MONOMER; reaction: ATP + (R)-beta-lysine + EG12099-MONOMER <=> PPi + AMP + MONOMER0-4200 (rxn28773)
EG12116-MONOMER (cpd29236): reaction: ethidium + EG12116-MONOMER <=> CPLX0-8055 (rxn28750)
EG12121-MONOMER (cpd29237): reaction: Phosphate + EG12121-MONOMER <=> RSSB-P (rxn28653)
EG12694-MONOMER (cpd29241): reaction: Tartrate + EG12694-MONOMER <=> CPLX0-8048 (rxn28738)
EG20249-MONOMER (cpd29242): reaction: FRUCTURONATE + EG20249-MONOMER <=> MONOMER0-2101 (rxn28655)
EG20253-MONOMER (cpd29243): reaction: alpha-D-Xylose + EG20253-MONOMER <=> MONOMER0-165 (rxn28621)
EIF5A-DEOXYHYPUSINE (cpd29244): 
ENTF-MONOMER (cpd29245): reaction: CoA + ENTF-MONOMER <=> Adenosine 3-5-bisphosphate + ENTF-PANT (rxn27847)
ENTF-PANT (cpd29246): reaction: CoA + ENTF-MONOMER <=> Adenosine 3-5-bisphosphate + ENTF-PANT (rxn27847)
ETF-OXIDIZED (cpd29248): reaction: NADH + Acrylyl-CoA + ETF-REDUCED <=> NAD + Propionyl-CoA + ETF-OXIDIZED (rxn28403)
ETF-REDUCED (cpd29249): reaction: NADH + Acrylyl-CoA + ETF-REDUCED <=> NAD + Propionyl-CoA + ETF-OXIDIZED (rxn28403)
EVGA-MONOMER (cpd29250): reaction: EVGA-MONOMER + PHOSPHO-EVGS <=> EVGS-MONOMER + PHOSPHO-EVGA (rxn27850)
Electron-Acceptors (cpd29252): 
1F-beta-D-fructosylsucrose (cpd29253): formula C18H32O16, charge 0, mass 504.441; synonyms 2-[2-[[3,4-dihydroxy-2,5-bis(hydroxymethyl)tetrahydrofuran-2-yl] oxymethyl]-3,4-dihydroxy-5-(hydroxymethyl)tetrahydrofuran-2-yl] oxy-6-(hydroxymethyl)tetrahydropyran-3,4,5-triol; beta-D-fructofuranosyl-(2->1)-beta-D-fructofuranosyl alpha-D-glucopyranoside
PGA (cpd29254): formula C20H23N3O12R2, charge -4, mass 441.402; SMILES *C(=O)CCC(NC(=O)CCC(NC(=O)CCC(NC(=O)CCC(*)C(=O)[O-])C(=O)[O-])C(=O)[O-])C(=O)[O-]; synonyms folate; folic-acid; lactobacillus casei factor; poly-gamma-glutamate; pteroyl-L-glutamic acid; pteroyl-glu; pteroyl-glutamate; pteroylglutamic-acid; MetaCyc Poly-Gamma-Glutamates
Factor-420 (cpd29255): 
Folatepolyglutamate-n (cpd29257): 
Folatepolyglutamate-n1 (cpd29258): 
Fructo-Fructofuranosyl-Acceptors (cpd29259): 
G6195-MONOMER (cpd29261): reaction: (2S,3S)-2-hydroxybutane-1,2,3-tricarboxylate + G6195-MONOMER <=> MONOMER0-2421 (rxn28662)
G6201-MONOMER (cpd29262): reaction: Dihydro-3-coumaric acid + G6201-MONOMER <=> MONOMER0-1441 (rxn28631)
G6263-MONOMER (cpd29263): reaction: G6263-MONOMER + Cu(I) <=> CPLX0-7702 (rxn28714)
G6274-MONOMER (cpd29264): reaction: (S)(+)-Allantoin + G6274-MONOMER <=> MONOMER0-2221 (rxn28659)
G6319-MONOMER (cpd29267): reaction: G6319-MONOMER + MONOMER0-4178 <=> G6318-MONOMER + MONOMER0-4180 (rxn28749)
G6346-MONOMER (cpd29269): reaction: G6346-MONOMER + PHOSPHO-DPIB <=> G6345-MONOMER + PHOSPHO-DPIA (rxn28734)
G6420-MONOMER (cpd29270): reaction: Mn2+ + G6420-MONOMER <=> CPLX0-7701 (rxn28713)
G6569-MONOMER (cpd29271): reaction: G6569-MONOMER + Cu(I) <=> CPLX0-8074 (rxn28789)
G6720-MONOMER (cpd29272): reaction: Phenylacetyl-CoA + G6720-MONOMER <=> CPLX0-7729 (rxn28720)
G6889-MONOMER (cpd29274): reaction: N-Ethylmaleimide + G6889-MONOMER <=> CPLX0-7716 (rxn28719)
G7071-MONOMER (cpd29275): reaction: APS + G7071-MONOMER <=> MONOMER-2720 (rxn28304)
G7262-MONOMER (cpd29277): reaction: N-Acetyl-beta-muramate 6-phosphate + G7262-MONOMER <=> CPLX0-7746 (rxn28726)
G7331-MONOMER (cpd29278): reaction: Phenylpropanoate + G7331-MONOMER <=> MONOMER0-2081 (rxn28654)
G7546-MONOMER (cpd29280): reaction: Glycolate + G7546-MONOMER <=> MONOMER0-562 (rxn28798)
G7575-MONOMER (cpd29281): reaction: G7575-MONOMER + MONOMER0-4171 <=> EG12658-MONOMER + MONOMER0-2741 (rxn28668)
G7594-MONOMER (cpd29282): reaction: Ni2+ + G7594-MONOMER <=> CPLX0-8069 (rxn28781)
G7678-MONOMER (cpd29283): reaction: Neu5Ac + G7678-MONOMER <=> MONOMER0-2341 (rxn28661)
G7821-MONOMER (cpd29284): reaction: D-Allose + G7821-MONOMER <=> MONOMER0-2482 (rxn28664)
G7854-MONOMER (cpd29285): reaction: L-Ascorbate 6-phosphate + G7854-MONOMER <=> MONOMER0-2162 (rxn28656)
G7891-MONOMER (cpd29286): reaction: 5-Dehydrogluconate + G7891-MONOMER <=> MONOMER0-1301 (rxn28623)
GLU-UHPC (cpd29289): reaction: beta-D-Glucose 6-phosphate + UHPC-MONOMER <=> GLU-UHPC (rxn29940)
GLUTAREDOXIN-1-OXIDIZED (cpd29290): 
GLUTAREDOXIN-1-REDUCED (cpd29291): 
GLYCEOLLIN (cpd29292): formula C20H18O5, charge 0, mass 338.359
General-RNA-Substrates (cpd29293): 
General-mRNA-Substrates (cpd29294): 
Glucosyl-Ceramides-II (cpd29296): 
Glycols (cpd29298): reaction: H2O + Epoxide <=> glycols + Glycols (rxn27849)
Gultaminyl-Peptides (cpd29300): 
H2SO4 (cpd29301): formula H2O4S, charge 0, mass 98.073
HIPA-P (cpd29302): reaction: ATP + EG10443-MONOMER <=> ADP + HIPA-P (rxn28672)
HYDG-MONOMER (cpd29303): reaction: HYDG-MONOMER + PHOSPHO-HYDH <=> HYDH-MONOMER + PHOSPHO-HYDG (rxn27934)
HYDROXYCINNAMOYL-COA (cpd29305): formula C30H44N7O18P3S, charge 0, mass 915.695
[5-[(6-amino-9H-purin-9-yl)]-4-hydroxy-2-[[hydroxy-[hydroxy-[3- hydroxy-3-[2-(2-icosanoylsulfanylethylcarbamoyl)ethylcarbamoyl]- 2,2-dimethyl-propoxy]-phosphinoyl]oxy-phosphinoyl]oxymethyl] tetrahydrofuran-3-yl]oxyphosphonic acid (cpd29308): formula C41H74N7O17P3S, charge 0, mass 1062.054; synonyms eicosanoyl-CoA; icosanoyl-CoA
D-myo-inositol (1,4)-bisphosphate (cpd29310): formula C6H12O12P2, charge 0, mass 338.101; synonyms I(1,4)P2; Ins(1,4)P2; inositol (1,4)-bisphosphate; myo-inositol (1,4)-bisphosphate
inositol phosphate (cpd29311): 
KDPE-MONOMER (cpd29313): reaction: KDPE-MONOMER + PHOSPHO-KDPD <=> CPLX0-7795 + KDPD-MONOMER (rxn28762)
KETOBUTFORMLY-INACT-MONOMER (cpd29314): reaction: S-Adenosyl-L-methionine + Reduced-flavodoxins + KETOBUTFORMLY-INACT-MONOMER <=> 5'-Deoxyadenosine + Oxidized-flavodoxins + KETOBUTFORMLY-MONOMER (rxn29005)
KETOBUTFORMLY-MONOMER (cpd29315): reaction: S-Adenosyl-L-methionine + Reduced-flavodoxins + KETOBUTFORMLY-INACT-MONOMER <=> 5'-Deoxyadenosine + Oxidized-flavodoxins + KETOBUTFORMLY-MONOMER (rxn29005)
Keto-Acid (cpd29316): reaction: 4-methylthio 2-oxobutyrate + Amino-Acids-20 <=> L-Methionine + Keto-Acid (rxn28133)
L-erythro-5-hydroxy-lysine (cpd29318): formula C6H14N2O3, charge 0, mass 162.188; synonyms L-erythro-5-hydroxylysine; delta-hydroxy-L-lysine; hydroxylysine
L-Methionine-sulfoxides (cpd29319): formula C5H11NO3S, charge 0, mass 165.0; reaction: H2O2 + L-Methionine <=> H2O + L-Methionine-sulfoxides (rxn28786)
LAUROYL-ACP (cpd29320): 
(7E, 9E, 11Z, 14Z)-(5S, 6S)-5, 6-Epoxyeicosa-7, 9,11, 14-tetraenoate (cpd29321): formula C20H30O3, charge 0, mass 318.455; synonyms (7E, 9E, 11Z, 14Z)-(5S, 6S)-5, 6-Epoxyicosa-7, 9,11, 14-tetraenoate; LTA4; leukotriene-A4
2,6-beta-D-fructan (cpd29322): synonyms levan
Lipid-linked-13-mannosyl-mannose-oligos (cpd29325): reaction: GDP-mannose + Lipid-linked-mannosyl-oligos <=> Lipid-linked-13-mannosyl-mannose-oligos (rxn27513)
Lipid-linked-mannosyl-mannose-oligos (cpd29326): 
Lipoylated-domains (cpd29327): 
Long-Chain-3-Hydroxyacyl-CoAs (cpd29329): 
Long-Chain-Trans-23-Dehydroacyl-CoA (cpd29331): reaction: NADP + Long-Chain-234-Saturated-acyl-CoAs <=> NADPH + H+ + Long-Chain-Trans-23-Dehydroacyl-CoA (rxn38433)
Long-Chain-oxoacyl-CoAs (cpd29332): reaction: Malonyl-CoA + Long-Chain-234-Saturated-acyl-CoAs <=> CoA + CO2 + Long-Chain-oxoacyl-CoAs (rxn38428)
Lysophosphatidates (cpd29333): reaction: H2O + Lysophosphatidates <=> Phosphate + Monoacylglycerols (rxn28963)
MALK-MONOMER (cpd29334): reaction: MALK-MONOMER + PD00237 <=> MONOMER0-1761 (rxn28645)
METHIONINE-SYNTHASE-COBALAMIN (cpd29335): reaction: NADP + 2 S-Adenosyl-homocysteine + 2 METHIONINE-SYNTHASE-METHYLCOBALAMIN <=> NADPH + 2 S-Adenosyl-L-methionine + 2 METHIONINE-SYNTHASE-COBALAMIN + Methionine-synthase-cob-I-alamins (rxn27474)
beta-(3-hydroxy-4-pyridon-1-yl)-L-alanine (cpd29336): formula C8H10N2O4, charge 0, mass 198.178; synonyms mimosine
MONOMER-2720 (cpd29338): reaction: APS + G7071-MONOMER <=> MONOMER-2720 (rxn28304)
MONOMER-3502 (cpd29339): 
MONOMER-47 (cpd29340): reaction: alpha-L-Rhamnose + PD00222 <=> MONOMER-47 (rxn28632)
MONOMER-48 (cpd29341): reaction: bio-5'-AMP + BIOTINLIG-MONOMER <=> MONOMER-48 (rxn28123)
MONOMER-51 (cpd29342): reaction: ACYL-COA + PD01520 <=> MONOMER-51 (rxn28125)
MONOMER-52 (cpd29343): reaction: beta D-Galactose + PD03028 <=> MONOMER-52 (rxn28128)
MONOMER-53 (cpd29344): reaction: beta D-Galactose + PD00261 <=> MONOMER-53 (rxn28129)
MONOMER-54 (cpd29345): reaction: Glycerol-3-phosphate + PD03576 <=> MONOMER-54 (rxn28130)
MONOMER-55 (cpd29346): reaction: GLCN + PD03585 <=> MONOMER-55 (rxn28131)
MONOMER-56 (cpd29347): reaction: Sorbitol + PD00283 <=> MONOMER-56 (rxn28626)
MONOMER-57 (cpd29348): reaction: Phosphoenolpyruvate + PD04099 <=> MONOMER-57 (rxn28636)
MONOMER-58 (cpd29349): reaction: SALC + PD00364 <=> MONOMER-58 (rxn28637)
MONOMER-59 (cpd29350): reaction: Pyruvate + EG11088-MONOMER <=> MONOMER-59 (rxn28638)
MONOMER-60 (cpd29351): reaction: RIBOSE + PD03867 <=> MONOMER-60 (rxn28132)
MONOMER0-1 (cpd29352): reaction: EG11140-MONOMER + PHOSPHO-BARA-HIS <=> BARA-MONOMER + MONOMER0-1 (rxn28652)
MONOMER0-1301 (cpd29353): reaction: 5-Dehydrogluconate + G7891-MONOMER <=> MONOMER0-1301 (rxn28623)
MONOMER0-1441 (cpd29354): reaction: Dihydro-3-coumaric acid + G6201-MONOMER <=> MONOMER0-1441 (rxn28631)
MONOMER0-155 (cpd29355): reaction: L-Leucine + PD00353 <=> MONOMER0-155 (rxn28620)
MONOMER0-157 (cpd29356): reaction: S-Adenosyl-L-methionine + PD04032 <=> MONOMER0-157 (rxn28628)
MONOMER0-158 (cpd29357): reaction: ATP + Amylotriose + PD00237 <=> MONOMER0-158 (rxn28134)
MONOMER0-159 (cpd29358): reaction: allolactose + PD00763 <=> MONOMER0-159 (rxn28135)